One subsystem of OptFlux repository model iWV1314, a genome-scale metabolic model of an organism that the file does not name: 19 reactions and 5 genes.

1. O2 peroxisomal membrane transport
   oxygen [peroxisome] <-> oxygen [cytosol]

2. Isocitrate/malate peroxisomal membrane transport
   isocitrate_C6H8O7 [cytosol] + (S)-malate_C4H6O5 [peroxisome] -> isocitrate_C6H8O7 [peroxisome] + (S)-malate_C4H6O5 [cytosol]

3. CO2 peroxisomal membrane transport
   CO2_CO2 [peroxisome] <-> CO2_CO2 [cytosol]

4. H2O peroxisomal membrane transport
   H2O_H2O [peroxisome] <-> H2O_H2O [cytosol]

5. H2O2 peroxisomal membrane transport
   hydrogen peroxide_H2O2 [peroxisome] <-> hydrogen peroxide_H2O2 [cytosol]

6. Ureidoglycolate peroxisomal membrane transport
   (-)-ureidoglycolate_C3H6N2O4 [cytosol] -> (-)-ureidoglycolate_C3H6N2O4 [peroxisome]

7. Xanthine peroxisomal membrane transport
   xanthine_C5H4N4O2 [peroxisome] <-> xanthine_C5H4N4O2 [cytosol]

8. Oxaloacetate peroxisomal membrane transport
   oxaloacetate_C4H4O5 [peroxisome] <-> oxaloacetate_C4H4O5 [cytosol]

9. Urea active transporter
   urea_CH4N2O [peroxisome] <-> urea_CH4N2O [cytosol]
   Genes: AO090003000854

10. Urea active transporter
   urea_CH4N2O [peroxisome] <-> urea_CH4N2O [cytosol]
   Genes: AO090003001423

11. Pyruvate peroxisomal membrane transport
   pyruvate_C3H4O3 [peroxisome] -> pyruvate_C3H4O3 [cytosol]

12. Propanoyl-CoA peroxisomal membrane transport
   propionyl-CoA_C24H40N7O17P3S [peroxisome] <-> propionyl-CoA_C24H40N7O17P3S [cytosol]

13. Glycoaldehyde peroxisomal membrane transport
   glycoaldehyde [peroxisome] <-> glycoaldehyde [cytosol]

14. Malic acid transport protein
   (S)-malate_C4H6O5 [peroxisome] -> (S)-malate_C4H6O5 [cytosol]
   Genes: AO090005000361

15. Succinate peroxisomal membrane transport
   succinate_C4H6O4 [peroxisome] <-> succinate_C4H6O4 [cytosol]

16. 2-oxoglutarate peroxisomal membrane transport
   2-oxoglutarate_C5H6O5 [peroxisome] -> 2-oxoglutarate_C5H6O5 [cytosol]

17. 3-hydroxy-isobutyrate peroxisomal membrane transport
   5-hydroxyisourate_C5H4N4O4 [peroxisome] <-> 5-hydroxyisourate_C5H4N4O4 [cytosol]

18. Allantoate transporter
   allantoate_C4H8N4O4 [peroxisome] <-> allantoate_C4H8N4O4 [cytosol]
   Genes: AO090009000507

19. Allantoate transporter
   allantoate_C4H8N4O4 [peroxisome] <-> allantoate_C4H8N4O4 [cytosol]
   Genes: AO090003000496

Genes: AO090003000854, AO090003001423, AO090005000361, AO090009000507, AO090003000496

Subsystem: Transport, peroxisomal membrane